MNXR179076: TRANS-RXNBWI-115630.ce.maizeexp.C3_C3

Reaction: UDP-N-acetyl-alpha-D-muramoyl-L-alanyl-gamma-D-glutamyl-L-lysyl-D-alanyl-D-alanine (MNXM730303) [side 1] = UDP-N-acetyl-alpha-D-muramoyl-L-alanyl-gamma-D-glutamyl-L-lysyl-D-alanyl-D-alanine (MNXM730303) [side 2]
Mass and charge balanced. Transport between compartments.

The same reaction in each source database:
- ModelSEED rxn29894 (TRANS-RXNBWI-115630.ce.maizeexp.C3_C3): UDPMurAc(oyl-L-Ala-D-gamma-Glu-L-Lys-D-Ala-D-Ala) [outside] = UDPMurAc(oyl-L-Ala-D-gamma-Glu-L-Lys-D-Ala-D-Ala) [inside]
- ModelSEED rxn38765 (TRANS-RXNBWI-115630.cg.maizeexp.C3_C3): UDPMurAc(oyl-L-Ala-D-gamma-Glu-L-Lys-D-Ala-D-Ala) [inside] = UDPMurAc(oyl-L-Ala-D-gamma-Glu-L-Lys-D-Ala-D-Ala) [outside]
